juvenile hormone III biosynthesis

ModelSEED biochemistry holds 11 reactions in this class.

Broader classes: Sesquiterpenoid Biosynthesis; Hormone Biosynthesis; Terpenoid Biosynthesis; Secondary Metabolite Biosynthesis

Pathways whose reactions all fall in this class (2):
- juvenile hormone III biosynthesis I (7 reactions)
- juvenile hormone III biosynthesis II (6 reactions)